Regulon: speF regulon
Species: Rhizobium leguminosarum bv. viciae 3841
Database: RegPrecise 3
Biological process: Ornithine degradation
Regulator family: RF00518
Regulog: speF - Rhizobiales
Regulator type: RNA regulatory element
Size: 1 genes in 1 operons
Method: comparative genomics reconstruction; positions are relative to the first gene's start codon

Regulated operons:
- speF. Element: CTCAGCCCAAAGTCG... at -411 (score 277.3). Genes: speF (RL4156): Ornithine decarboxylase (EC 4.1.1.17) / Arginine decarboxylase (EC 4.1.1.19).
